# Innate immune pathways
Organism: Homo sapiens
Source: SignaLink pathway

Members (36):
AKT3, ARRB1, CCR5, CDC42, CHUK, CRK, CRKL, CXCR4, FGR, FOXO3, GNAI2, GNAI3, GNG4, GRK4, GRK5, GSK3B, HCK, HRAS, ITCH, JAK3, LYN, MAP3K7, NFKBIB, NRAS, PRKACA, PRKCD, RAF1, RHOA, ROCK1, SRC, STAT5B, TAB2, TIAM1, TRAF2, TRAF6, VAV1